Cyproterone
Organism: Homo sapiens

Receptors in cell-cell communication lists:
- AR (Androgen receptor): listed by MetaLinksDB; metabolite binding; score 858; metabolite inhibition